Triacylglycerol (16:0/18:1(9Z)/18:1(9Z)) (cpd30572) in ModelSEED biochemistry

Formed in:
- Oleoyl-CoA + 1,2-Diacyl-sn-glycerol (1-hexadecanoyl,2-(9Z)-octadecenoyl, 16:0/18:1(9Z)) <=> CoA + Triacylglycerol (16:0/18:1(9Z)/18:1(9Z)) (rxn34808)
- 1-Hexadecanoyl-2-(9Z-octadecenoyl)-sn-glycero-3-phosphate + 1,2-Diacyl-sn-glycerol (1-hexadecanoyl,2-(9Z)-octadecenoyl, 16:0/18:1(9Z)) <=> 1-hexadecanoyl-sn-glycerol 3-phosphate + Triacylglycerol (16:0/18:1(9Z)/18:1(9Z)) (rxn35035)
- 1,2-Diacyl-sn-glycerol (1-hexadecanoyl,2-(9Z)-octadecenoyl, 16:0/18:1(9Z)) + 1-octadecanoyl,2-(9Z)-octadecenoyl-sn-glycerol 3-phosphate <=> 1-octadecanoyl-sn-glycerol 3-phosphate + Triacylglycerol (16:0/18:1(9Z)/18:1(9Z)) (rxn35036)
- 1,2-Diacyl-sn-glycerol (1-hexadecanoyl,2-(9Z)-octadecenoyl, 16:0/18:1(9Z)) + 1-(11Z)-octadecenoyl,2-(9Z)-octadecenoyl-sn-glycerol 3-phosphate <=> 1-octadec-11-enoyl-sn-glycerol 3-phosphate + Triacylglycerol (16:0/18:1(9Z)/18:1(9Z)) (rxn35037)
- 1,2-Diacyl-sn-glycerol (1-hexadecanoyl,2-(9Z)-octadecenoyl, 16:0/18:1(9Z)) + 1,2-di-(9Z)-octadecenoyl-sn-glycerol 3-phosphate <=> 1-octadec-9-enoyl-sn-glycerol 3-phosphate + Triacylglycerol (16:0/18:1(9Z)/18:1(9Z)) (rxn35038)
Consumed in:
- H2O + Triacylglycerol (16:0/18:1(9Z)/18:1(9Z)) <=> H+ + 1,2-Diacyl-sn-glycerol (1-hexadecanoyl,2-(9Z)-octadecenoyl, 16:0/18:1(9Z)) + octadecenoate (18:1(9Z)) (rxn35102)